Deoxynucleoside 3'-phosphate (cpd00512) in ModelSEED biochemistry

formula C5H8O6PR, charge -2, mass 197.0; SMILES *[C@H]1C[C@H](OP(=O)([O-])[O-])[C@@H](CO)O1

Synonyms: Deoxy-Ribonucleoside-3P; a 2'-deoxynucleoside 3'-monophosphate; a 2'-deoxynucleoside 3'-phosphate; a 2'-deoxyribonucleoside 3'-monophosphate; a 2'-deoxyribonucleoside 3'-phosphate; a deoxynucleoside 3'-monophosphate; a deoxyribonucleoside 3'-monophosphate; a pyrimidine 2'-deoxyribonucleoside 3'-monophosphate

KEGG C00675; MetaCyc DEOXYNUCLEOSIDE-3-PHOSPHATE, Deoxy-Ribonucleoside-3P, Pyrimidine-deoxyribonucleosides-3-P; ChEBI 131705

Formed in:
- H2O + DNA-Holder <=> Deoxynucleoside 3'-phosphate + 3-phosphooligo-deoxyribonucleotides (rxn47359, EC 3.1.22.2)
- H2O <=> Deoxynucleoside 3'-phosphate (rxn48386, EC 3.1.12.1)
Consumed in:
- H2O + Deoxynucleoside 3'-phosphate <=> Phosphate + Deoxynucleoside (rxn01988, EC 3.1.3.34)
- H2O + Deoxynucleoside 3'-phosphate <=> Phosphate + 2-Deoxy-D-ribosyl-base (rxn14283)
- H2O + Deoxynucleoside 3'-phosphate <=> Phosphate + Deoxy-Ribonucleosides (rxn19459, EC 3.1.3.34)